Decitabine
Bos taurus, Comparative Toxicogenomics Database, MeSH D000077209

Decitabine results in increased expression of mRNA:
- CSH1 (PMID 19261194)
